Pathological Effects of Circulating Hydrophobic Bile Acids in Alzheimer’s Disease
The Pathological Effects of Circulating Hydrophobic Bile Acids in Alzheimer’s Disease. Touraj Ehtezazi, et al. J Alzheimers Dis Rep. 2023;7(1):173-211. PMC10041467, F1

The biosynthesis of bile acids from cholesterol by the neutral or acidic pathway A) in the cytoplasm and B) completion in peroxisomes (only for biosynthesis of conjugated cholic acid).

Automatic matches of the figure's words to Homo sapiens gene names (unchecked): CYP27A1, CYP7A1, AMACR, BAAT
Automatic matches of the figure's words to Mus musculus gene names (unchecked): Cyp27a1, Cyp7a1, Amacr, oh, Baat
